Caption: Discussed in detail in the text, the following key steps are known to be involved in trafficking newly synthesized G proteins to the PM. Chaperone proteins have been identified for each G protein subunit, and these chaperones are required for proper folding and/or initial delivery of the subunit to a membrane. After formation of the Gβγ in the cytoplasm, the C-terminal tail (CaaX motif) of Gγ is modified with a farnesyl or geranylgeranyl group, and then Gβγ is targeted to the ER. At the ER, C-terminal proteolysis and carboxymethylation of Gγ occurs. Gα initially binds to Gβγ at either the ER or Golgi and undergoes palmitoylation. The fully lipid modified G protein heterotrimer then trafficks to the PM via the Golgi-dependent secretory pathway or through an uncharacterized Golgi-independent process
Paper: G Protein Trafficking. Philip B. Wedegaertner. Subcell Biochem. ;63:193-223. PMC5936075, F2
Pathway figure: G Protein Trafficking
